# 26S proteasome regulatory subunit N7
KEGG ortholog K03037
Symbol: PSMD6, RPN7

Pathways
  Proteasome (map03050)
  Alzheimer disease (map05010)
  Parkinson disease (map05012)
  Amyotrophic lateral sclerosis (map05014)
  Huntington disease (map05016)
  Spinocerebellar ataxia (map05017)
  Prion disease (map05020)
  Pathways of neurodegeneration - multiple diseases (map05022)
  Epstein-Barr virus infection (map05169)

Functional classification
  KEGG Orthology (KO) > Brite Hierarchies > Protein families: genetic information processing > Proteasome
  Proteasome > Eukaryotic proteasome > Regulatory particles > PA700 (19S proteasome) > non-ATPase subunits

Genes in model organisms
  Homo sapiens (human): PSMD6
  Mus musculus (house mouse): Psmd6
  Drosophila melanogaster (fruit fly): Rpn7
  Caenorhabditis elegans (nematode): rpn-7
  Saccharomyces cerevisiae (budding yeast): RPN7
  Arabidopsis thaliana (thale cress): AT4G24820
  Rattus norvegicus (rat): Psmd6
  Danio rerio (zebrafish): psmd6
  Schizosaccharomyces pombe (fission yeast): rpn7
  Oryza sativa japonica (Japanese rice): 4329887, OsJ_15241

References
  Hirano Y et al. Large- and small-scale purification of mammalian 26S proteasomes. Methods Enzymol 399:227-40 (2005) doi:10.1016/S0076-6879(05)99015-0
  Ren S et al. The p44S10 locus, encoding a subunit of the proteasome regulatory particle, is amplified during progression of cutaneous malignant melanoma. Oncogene 19:1419-27 (2000) doi:10.1038/sj.onc.1203462
